Organism: Listeria monocytogenes serotype 4b (strain F2365)

Sub-pathway: 5-amino-1-(5-phospho-D-ribosyl)imidazole from N(2)-formyl-N(1)-(5-phospho-D-ribosyl)glycinamide
Step 1 of 2: Phosphoribosylformylglycinamidine synthase subunit PurL, gene purL (LMOf2365_1794), UniProt Q71YP9, EC 6.3.5.3
  N(2)-formyl-N(1)-(5-phospho-beta-D-ribosyl)glycinamide + L-glutamine + ATP + H2O = 2-formamido-N(1)-(5-O-phospho-beta-D-ribosyl)acetamidine + L-glutamate + ADP + phosphate + H(+) [RHEA:17129]
  Location: Cytoplasm
  Evidence for the pathway: by sequence model
Step 1 of 2: Phosphoribosylformylglycinamidine synthase subunit PurQ, gene purQ (LMOf2365_1795), UniProt Q71YP8, EC 6.3.5.3, 3.5.1.2
  N(2)-formyl-N(1)-(5-phospho-beta-D-ribosyl)glycinamide + L-glutamine + ATP + H2O = 2-formamido-N(1)-(5-O-phospho-beta-D-ribosyl)acetamidine + L-glutamate + ADP + phosphate + H(+) [RHEA:17129]
  L-glutamine + H2O = L-glutamate + NH4(+) [RHEA:15889]
  Location: Cytoplasm
  Function: Part of the phosphoribosylformylglycinamidine synthase complex involved in the purines biosynthetic pathway. Catalyzes the ATP-dependent conversion of formylglycinamide ribonucleotide (FGAR) and glutamine to yield formylglycinamidine ribonucleotide (FGAM) and glutamate. The FGAM synthase complex is composed of three subunits. PurQ produces an ammonia molecule by converting glutamine to glutamate. PurL transfers the ammonia molecule to FGAR to form FGAM in an ATP-dependent manner. PurS interacts with PurQ and PurL and is thought to assist in the transfer of the ammonia molecule from PurQ to PurL.
  Evidence for the pathway: by sequence model
Step 2 of 2: Phosphoribosylformylglycinamidine cyclo-ligase, gene purM (LMOf2365_1792), UniProt Q71YQ1, EC 6.3.3.1
  2-formamido-N(1)-(5-O-phospho-beta-D-ribosyl)acetamidine + ATP = 5-amino-1-(5-phospho-beta-D-ribosyl)imidazole + ADP + phosphate + H(+) [RHEA:23032]
  Location: Cytoplasm
  Evidence for the pathway: by sequence model

Sub-pathway: 5-amino-1-(5-phospho-D-ribosyl)imidazole-4-carboxamide from 5-amino-1-(5-phospho-D-ribosyl)imidazole-4-carboxylate
Step 1 of 2: Phosphoribosylaminoimidazole-succinocarboxamide synthase, gene purC (LMOf2365_1797), UniProt Q71YP6, EC 6.3.2.6
  5-amino-1-(5-phospho-D-ribosyl)imidazole-4-carboxylate + L-aspartate + ATP = (2S)-2-[5-amino-1-(5-phospho-beta-D-ribosyl)imidazole-4-carboxamido]succinate + ADP + phosphate + 2 H(+) [RHEA:22628]
  Evidence for the pathway: by sequence model

Sub-pathway: 5-formamido-1-(5-phospho-D-ribosyl)imidazole-4-carboxamide from 5-amino-1-(5-phospho-D-ribosyl)imidazole-4-carboxamide (10-formyl THF route)
Step 1 of 1: Bifunctional purine biosynthesis protein PurH, gene purH (LMOf2365_1790), UniProt Q71YQ3, EC 2.1.2.3, 3.5.4.10
  (6R)-10-formyltetrahydrofolate + 5-amino-1-(5-phospho-beta-D-ribosyl)imidazole-4-carboxamide = 5-formamido-1-(5-phospho-D-ribosyl)imidazole-4-carboxamide + (6S)-5,6,7,8-tetrahydrofolate [RHEA:22192]
  IMP + H2O = 5-formamido-1-(5-phospho-D-ribosyl)imidazole-4-carboxamide [RHEA:18445]
  Evidence for the pathway: by sequence model

Sub-pathway: IMP from 5-formamido-1-(5-phospho-D-ribosyl)imidazole-4-carboxamide
Step 1 of 1: Bifunctional purine biosynthesis protein PurH, gene purH (LMOf2365_1790), UniProt Q71YQ3, EC 2.1.2.3, 3.5.4.10
  (6R)-10-formyltetrahydrofolate + 5-amino-1-(5-phospho-beta-D-ribosyl)imidazole-4-carboxamide = 5-formamido-1-(5-phospho-D-ribosyl)imidazole-4-carboxamide + (6S)-5,6,7,8-tetrahydrofolate [RHEA:22192]
  IMP + H2O = 5-formamido-1-(5-phospho-D-ribosyl)imidazole-4-carboxamide [RHEA:18445]
  Evidence for the pathway: by sequence model

Sub-pathway: N(1)-(5-phospho-D-ribosyl)glycinamide from 5-phospho-alpha-D-ribose 1-diphosphate
Step 2 of 2: Phosphoribosylamine--glycine ligase, gene purD (LMOf2365_1789), UniProt Q71YQ4, EC 6.3.4.13
  5-phospho-beta-D-ribosylamine + glycine + ATP = N(1)-(5-phospho-beta-D-ribosyl)glycinamide + ADP + phosphate + H(+) [RHEA:17453]
  Cofactors: Mg(2+), Mn(2+)
  Evidence for the pathway: by sequence model

Pathway: IMP biosynthesis via de novo pathway (purine metabolism) in Listeria monocytogenes serotype 4b (strain F2365).
